Tbx19 (MGI:MGI:1891158)
GO-CAM causal activity model. Organism: Mus musculus.

Annotated activities:
- Tbx19 has DNA binding [direct assay: PMID 12651892]
- Tbx19 has DNA-binding transcription factor activity [direct assay: PMID 11447259]
- Tbx19 has cis-regulatory region sequence-specific DNA binding [direct assay: PMID 23070814]
- Tbx19 acts causally upstream of or within regulation of cell population proliferation (occurs in future neurohypophysis) [mutant phenotype: PMID 11447259]
- Tbx19 acts causally upstream of or within cell fate commitment [mutant phenotype: PMID 12651892]
- Tbx19 acts causally upstream of or within regulation of DNA-templated transcription [direct assay: PMID 12651892]
- Tbx19 acts causally upstream of or within regulation of cell differentiation [mutant phenotype: PMID 23070814]
- Tbx19 acts causally upstream of or within pituitary gland development (results in development of future neurohypophysis) [mutant phenotype: PMID 11447259]
- Tbx19 acts causally upstream of or within positive regulation of transcription by RNA polymerase II [genetic interaction: PMID 11447259]
- Tbx19 has protein binding; input Nr5a1 [physical interaction: PMID 12651892]